Organism: Escherichia coli K-12 MG1655
General function: ATPase activity

Protein: Uncharacterized protein YehL (yehL, b2119, UniProt P33348)